MNXR149224: R05475

Reaction: 1,1-dichloro-2,2-bis(4-chlorophenyl)ethylene (MNXM2814) + O2 (MNXM735438) = 1,1-dichloro-2-(4-chloro-2,3-dihydroxyphenyl)-2-(4-chlorophenyl)ethylene (MNXM6569)
Mass and charge balanced.
Compounds:
- 1,1-dichloro-2,2-bis(4-chlorophenyl)ethylene (MNXM2814; chebi:16598), C14H8Cl4, charge 0, SMILES ClC1=CC=C(C(C2=CC=C(Cl)C=C2)=C(Cl)Cl)C=C1
- O2 (MNXM735438; chebi:15379), O2, charge 0, SMILES O=O
- 1,1-dichloro-2-(4-chloro-2,3-dihydroxyphenyl)-2-(4-chlorophenyl)ethylene (MNXM6569; chebi:28959), C14H8Cl4O2, charge 0, SMILES OC1=C(O)C(C(C2=CC=C(Cl)C=C2)=C(Cl)Cl)=CC=C1Cl

The same reaction in each source database:
- ModelSEED rxn03772 (R05475): O2 + DDE = 1,1-Dichloro-2-(dihydroxy-4'-chlorophenyl)-2-(4'- chlorophenyl)ethylene
